TP53I3 (tumor protein p53 inducible protein 3)
Signalling relations curated in SPIKE. Organism: Homo sapiens.

- Upstream: TP53 activates (+) TP53I3 by transcription regulation. 'The p53-inducible gene 3 (PIG3) is a transcriptional target of the tumor suppressor protein p53 and is thought to play a role in apoptosis. ' [Nicholls 2004, PMID 15067011]
- Interacts with: UNC119 (IP) [PMID 16169070]; FUNDC2 (IP) [PMID 16169070]; UBR1 (IP) [PMID 16169070]; EEF1G (IP) [PMID 16169070]